iACB23LX: Novel high-quality model of A. baumannii ATCC 17978 (BioModels MODEL2309120001): Glycerolipid metabolism
Organism: Acinetobacter baumannii ATCC 17978
7 reactions and 9 genes.

reaction | equation | compartment | EC | gene rule | PMID
Alcohol dehydrogenase  glycerol  NADP | D-Glyceraldehyde + H+ + Nicotinamide adenine dinucleotide phosphate - reduced ⇌ Glycerol + Nicotinamide adenine dinucleotide phosphate | cytosol | 1.1.1.2, 1.1.1.21, 1.1.1.372, 1.1.1.72 | YP_001086257.1 | -
Glycerol kinase | ATP + Glycerol → ADP + Glycerol 3-phosphate + H+ | cytosol | 2.7.1.30 | YP_001085688.1 | -
Glycerol-3-phosphatase | Glycerol 3-phosphate + H2O → Glycerol + Phosphate | cytosol | 3.1.3.2, 3.1.3.21 | YP_001083752.1 | -
Dihydroxyacetone phosphotransferase | Dihydroxyacetone + Phosphoenolpyruvate → Dihydroxyacetone phosphate + Pyruvate | cytosol | 2.7.1.121 | YP_001083470.1 | -
UTP-glucose-1-phosphate uridylyltransferase (irreversible) | D-Glucose 1-phosphate + H+ + UTP → Diphosphate + UDPglucose | cytosol | 2.7.7.64, 2.7.7.9 | YP_001083159.1 | -
D-Glyceraldehyde dehydrogenase | D-Glyceraldehyde + H2O + Nicotinamide adenine dinucleotide → (R)-Glycerate + 2 H+ + Nicotinamide adenine dinucleotide - reduced | cytosol | 1.2.1.3 | YP_001083991.1 or YP_001085131.1 or YP_001085472.1 | -
Glycerate kinase | ATP + (R)-Glycerate → 3-Phospho-D-glycerate + ADP + H+ | cytosol | 2.7.1.31 | YP_001085660.1 | -

Genes: YP_001086257.1, YP_001083470.1, YP_001083752.1, YP_001083159.1, YP_001083991.1, YP_001085131.1, YP_001085472.1, YP_001085660.1, YP_001085688.1